Organism: Mus musculus
Source: CORUM 5.0

Subunits:
Tbx20
Tle3

Complex: Tbx20-Tle3 repressor complex